MNXR167183: reaction in the MetaNetX namespace

Reaction: (9Z)-octadecenoyl-CoA (MNXM1364155) + sphinganine (MNXM733692) = H(+) (MNXM1) + N-(9Z-octadecenoyl)-sphinganine (MNXM46086) + CoA (MNXM727276)
Mass and charge balanced.
Compounds:
- (9Z)-octadecenoyl-CoA (MNXM1364155; chebi:57387), C39H64N7O17P3S, charge -4, SMILES CCCCCCCC/C=C\CCCCCCCC(=O)SCCNC(=O)CCNC(=O)[C@H](O)C(C)(C)COP(=O)([O-])OP(=O)([O-])OC[C@H]1O[C@@H](N2C=NC3=C2N=CN=C3N)[C@H](O)[C@@H]1OP(=O)([O-])[O-]
- sphinganine (MNXM733692; chebi:57817), C18H40NO2, charge 1, SMILES CCCCCCCCCCCCCCC[C@@H](O)[C@@H]([NH3+])CO
- H(+) (MNXM1; mnx:PROTON), H, charge 1, SMILES [H+]
- N-(9Z-octadecenoyl)-sphinganine (MNXM46086; chebi:74100), C36H71NO3, charge 0, SMILES CCCCCCCC/C=C\CCCCCCCC(=O)N[C@@H](CO)[C@H](O)CCCCCCCCCCCCCCC
- CoA (MNXM727276; chebi:57287), C21H32N7O16P3S, charge -4, SMILES CC(C)(COP(=O)([O-])OP(=O)([O-])OC[C@H]1O[C@@H](N2C=NC3=C2N=CN=C3N)[C@H](O)[C@@H]1OP(=O)([O-])[O-])[C@@H](O)C(=O)NCCC(=O)NCCS

The same reaction in each source database:
- Rhea 36575: sphinganine + (9Z)-octadecenoyl-CoA = N-(9Z-octadecenoyl)-sphinganine + CoA + H(+)
